CYRIB
Organism: Homo sapiens
Identifier: Q9NUQ9
Protein name: CYFIP-related Rac1 interactor B

Regulation collected from pathway and interaction resources:
- AR (Androgen receptor) regulates transcription of CYRIB [HTRIdb; PMID 20610535]
- FOXP3 (Forkhead box protein P3) regulates transcription of CYRIB [HTRIdb; PMID 20554955]

Intercellular roles and location: ecm, intracellular